Automatic matches of the figure's words to Drosophila melanogaster gene names (unchecked): tbi, ind, dep

Caption: Intestinal barrier dysfunction may play an important role in promoting death following TBI (indicated in red). TBI induces additional physiological changes (indicated in black) that do not cause death but may contribute to other outcomes such as neurodegeneration. Bacteria-independent and bacteria-dependent pathways that activate the innate immune response are indicated by ‘ind.’ and ‘dep.’, respectively.DOI: http://dx.doi.org/10.7554/eLife.04790.019
Paper: Death following traumatic brain injury in Drosophila is associated with intestinal barrier dysfunction. Rebeccah J Katzenberger, et al. eLife. 2015;4:e04790. PMC4377547, F9
Pathway figure: Genetic, cellular, and molecular data presented in this study suggest a model for the pathway of events following TBI
